MNXR176013: RXN-11390.c

Reaction: chanoclavine-I (MNXM10913) = agroclavine (MNXM40469) + H2O (WATER)
Mass and charge balanced.
Compounds:
- chanoclavine-I (MNXM10913; chebi:72949), C16H21N2O, charge 1, SMILES C[NH2+][C@@H]1CC2=CNC3=C2C(=CC=C3)[C@H]1/C=C(\C)CO
- agroclavine (MNXM40469; chebi:65042), C16H19N2, charge 1, SMILES CC1=C[C@@H]2C3=C4C(=CNC4=CC=C3)C[C@H]2[NH+](C)C1
- H2O (WATER; mnx:WATER), H2O, charge 0, SMILES [H]O[H]

The same reaction in each source database:
- ModelSEED rxn21773 (RXN-11390.c): chanoclavin = H2O + Agroclavine
